Reactions and enzymes of one metabolic pathway
- (+)-bornyl diphosphate synthase (EC 5.5.1.8): geranyl diphosphate = (+)-bornyl diphosphate
   note: natural substrates
   ids: KEGG R02007; MetaCyc GERANYL-DIPHOSPHATE-CYCLASE-RXN; SABIO-RK 2044; BRENDA BR266
Gene names in square brackets are Swiss-Prot proteins with that EC number.

Pathway: bornyl diphosphate biosynthesis (MetaCyc pathway; reactions matched in BKMS-react)